varespladib methyl
Crotalus durissus terrificus, Comparative Toxicogenomics Database, MeSH C545088

Effects on cell and tissue processes:
- varespladib methyl results in decreased phospholipase A2 activity (PMID 27571102)
